SynGO synapse annotation of P2ry4
GO-CAM causal activity model. Organism: Rattus norvegicus.
Rationale: The paper defines pharmacological finger print to implicate P2Y receptors in modulation of transmitter release. Selected figures independently show subcellular fractionation/western blotting and immunocytochemical staining of isolated synaptosomes. Using commercial antibodies characterized for selective signal upon recombinant expression of cDNA the authors evidence both pre (Figure 5C) and post (6B) synaptic localization.. Experimental description: Materials and methods: Male Wistar (6-8 weeks of age 140-160g; Harlan Iberica, Barcelona, Spain) were used throughout this study.......
Gene products: P2ry4

Annotated activities:
1. activity of P2ry4 [cell fractionation, immunodetection assay, qualitative western immunoblotting: PMID 16000618]
   occurs in: presynaptic active zone membrane (part of hippocampal formation) [PMID 16000618]